cup-8 (WB:WBGene00000848)
GO-CAM causal activity model. Organism: Caenorhabditis elegans.

Annotated activities:
- WBGene00000848 acts causally upstream of or within endocytosis [mutant phenotype: PMID 11560892]